MNXR132235: Delta(4)-3-oxosteroid 5beta-reductase

Reaction: 17beta-hydroxy-5beta-androst-1-en-3-one (MNXM166589) + NADP(+) (MNXM5) = H(+) (MNXM1) + 17beta-hydroxyandrosta-1,4-dien-3-one (MNXM730875) + NADPH (MNXM738702)
Mass and charge balanced.
EC numbers: 1.3.1.3 (Delta(4)-3-oxosteroid 5beta-reductase)

The same reaction in each source database:
- Rhea 47076: 17beta-hydroxyandrosta-1,4-dien-3-one + NADPH + H(+) = 17beta-hydroxy-5beta-androst-1-en-3-one + NADP(+)
- SABIO-RK 13682: H+ + NADPH + Boldenone = NADP+ + 5beta-Androst-1-en-17beta-ol-3-one
